Caption: Schematic representation of the cyclooxygenase–prostanoid biosynthetic and signalling pathway. Arachidonic acid (AA) is released from plasma membrane phospholipids by phospholipase A2 (PLA2) and utilized by cyclooxygenases (COX) and specific synthase enzymes to form prostaglandin (PG), PGD2, PGE2, PGF2α, PGI2 and thromboxane (TX) A2. These products are actively transported out of the cell by a prostanoid transporter (PGT), on which they exert an autocrine–paracrine effect by coupling to heptahelical transmembrane receptors to activate intracellular signalling. Inhibitors of COX enzyme function such as non-steroidal anti-inflammatory drugs (NSAIDs) can block PG biosynthesis and subsequent downstream events. IP3: inositol trisphosphate; MAPK: mitogen-associated protein kinase; PGDS: prostaglandin-D-synthase; PGES: prostaglandin-E-synthase; PGFS: prostaglandin-F-synthase; PGIS: prostaglandin-I-synthase; TXS: thromboxane synthase.
Paper: Cyclooxygenase enzymes and prostaglandins in pathology of the endometrium. Kurt J. Sales, et al. Reproduction. 2003 Nov;126(5):559-567. PMC2695735, F1
Pathway figure: The cyclooxygenase–prostanoid biosynthetic and signalling pathway
